Regulated entity: PDE9A
Type: protein
Organism: Homo sapiens
Identifier: O76083
Protein name: High affinity cGMP-specific 3',5'-cyclic phosphodiesterase 9A

Curated causal relations that act on it:
- NEURL1 (E3 ubiquitin-protein ligase NEURL1) destabilizes PDE9A by polyubiquitination.
  Evidence (PMID 31068605; Homo sapiens, HEK-293 cell): Neuralized family member NEURL1 is a ubiquitin ligase for the cGMP-specific phosphodiesterase 9A. We also demonstrate that NEURL1 can promote polyubiquitination of PDE9A that leads to its proteasome-mediated degradation mainly via lysine residue K27 of ubiquitin.